Elongation factor Tu, mitochondrial (gene TUFM, UniProt P49411, HMDBP08372, locus 16p11.2); also called EF-Tu, P43

Organism: Homo sapiens
EC: 3.6.5.3
Location: Mitochondrion
General function: Involved in GTPase activity
Specific function: This protein promotes the GTP-dependent binding of aminoacyl-tRNA to the A-site of ribosomes during protein biosynthesis
Domains: GTP_EFTU (PF00009), GTP_EFTU_D2 (PF03144), GTP_EFTU_D3 (PF03143)

Associated metabolites
Guanosine triphosphate; Guanosine diphosphate; Phosphate; Water

Gene Ontology
Component: cell part; intracellular
Function: translation elongation factor activity; translation factor activity, nucleic acid binding; gtpase activity; gtp binding; guanyl ribonucleotide binding; guanyl nucleotide binding; nucleoside-triphosphatase activity; rna binding; purine nucleotide binding; pyrophosphatase activity; hydrolase activity, acting on acid anhydrides, in phosphorus-containing anhydrides; hydrolase activity, acting on acid anhydrides; nucleic acid binding; hydrolase activity; catalytic activity; nucleotide binding; binding
Process: biosynthetic process; macromolecule biosynthetic process; cellular macromolecule biosynthetic process; metabolic process; translational elongation

References
PMID 15489334, PMID 19608861, PMID 12665801, PMID 15616553, PMID 17160893, PMID 8547323, PMID 7828719, PMID 9332382